TNRC6A
Organism: Homo sapiens
Identifier: Q8NDV7
Protein name: Trinucleotide repeat-containing gene 6A protein

Regulation collected from pathway and interaction resources:
- TRIM65 (E3 ubiquitin-protein ligase TRIM65) inhibits TNRC6A [SIGNOR; PMID 24778252]
- NR1I2 (Nuclear receptor subfamily 1 group I member 2) induces transcription of TNRC6A [HTRI, HTRIdb, DoRothEA confidence D; PMID 19129222]
- hsa-miR-30a-5p targets the mRNA of TNRC6A [miRTarBase; PMID 19767416]
- hsa-miR-652-3p targets the mRNA of TNRC6A [miRTarBase; PMID 37976119]
- Binding partners, no direction known: AGO1 [HINT, IntAct; PMID 19324964, 19383768, 19716330, 22484317, 28781232, 33961781, 35271311]; AGO2 [BioGRID, HINT, IntAct, LMPID; PMID 17938239, 19324964, 19383768, 19716330, 21840310, 22484317, 23090477, 28683311, 28877994, 35271311, 23150874]; AGO3 [HINT, IntAct; PMID 19324964, 19383768, 28683311]; AGO4 [HINT, IntAct; PMID 19167051, 19324964, 19383768, 33961781]; PABPC1 [ELM, HINT, Lit-BM-17; PMID 21063388, 20181956, 21984185, 28877994, 23172285]; WNK1 [SPIKE; PMID 20936779]

Intercellular roles and location: intracellular, transmembrane, transmembrane predicted